Proposed model of EMT-mediated catabolic metabolism in breast cancer subtypes
Breast Cancer Subtypes Underlying EMT-Mediated Catabolic Metabolism. Eunae Sandra Cho, et al. Cells. 2020 Sep;9(9):2064. PMC7563728, F5

Proposed model of EMT-mediated catabolic metabolism in breast cancer subtypes. Proposed divergent metabolic models of PPP-dependent luminal subtype (left) and a FAO-dependent basal-like subtype (right) of breast cancer indicate Snail involvement in catabolic metabolism and cancer cell survival. Abbreviations: PPP, pentose phosphate pathway; FAO, fatty acid oxidation; ACC2, acetyl-CoA carboxylase 2; CPT1, carnitine palmitoyltransferase I; G6P, glucose 6-phosphate; R5P, ribose-5-phosphate; F6P, fructose 6-phosphate; TIGAR, TP53-induced glycolysis and apoptosis regulator; PFK-1 phosphofructokinase-1; FBP1, fructose 1,6-bisphosphatase 1; F1,6BP, fructose 1,6-bisphosphate; DHAP, dihydroxyacetone phosphate.
